glutamate 2,3-aminomutase
Rhea reaction RHEA:34239

Enzyme classification: EC 5.4.3.9, glutamate 2,3-aminomutase
Equation: L-glutamate = 3-aminopentanedioate
Left side:
- L-glutamate [L-glutamate(1−)]: CHEBI:29985; formula C5H8NO4, charge -1; SMILES [NH3+][C@@H](CCC(=O)[O-])C(=O)[O-]
Right side:
- 3-aminopentanedioate [isoglutamate(1−)]: CHEBI:66948; formula C5H8NO4, charge -1; SMILES [NH3+]C(CC(=O)[O-])CC(=O)[O-]
Reaction SMILES (left to right): [NH3+][C@@H](CCC(=O)[O-])C(=O)[O-]>>[NH3+]C(CC(=O)[O-])CC(=O)[O-]
Status: approved, chemically balanced.
Cross-references: KEGG R10153; MetaCyc RXN-13569

Enzymes curated in Swiss-Prot (1 proteins, 1 organisms):
- Clostridioides difficile (strain 630) (Peptoclostridium difficile): eam, Glutamate 2,3-aminomutase (Q185C5; experimental; PMID:17222594)

Literature: PMID:17222594
